# 2,3-Dihydroxy-p-cumate
KEGG compound C06580

Properties
Formula: C10H12O4
Exact mass: 196.0736
Mol weight: 196.20

Reactions
cis-2,3-Dihydroxy-2,3-dihydro-p-cumate + NAD+ <=> 2,3-Dihydroxy-p-cumate + NADH + H+ (R05240, EC 1.3.1.58)
2,3-Dihydroxy-p-cumate + Oxygen <=> 2-Hydroxy-3-carboxy-6-oxo-7-methylocta-2,4-dienoate (R05248, EC 1.13.11.-)

Pathways
Xylene degradation (map00622)
Metabolic pathways (map01100)
Microbial metabolism in diverse environments (map01120)
Degradation of aromatic compounds (map01220)

Modules
Cumate degradation, p-cumate => 2-oxopent-4-enoate + 2-methylpropanoate (M00539)

Cross-references
PubChem: 8809
ChEBI: 16725 36647
NIKKAJI: J1.608.435B
